MNXR172923: (S)-2-hydroxy-acid oxidase

Reaction: 2-oxooctanoate + H2O2 = 2-hydroxyoctanoate + O2
Mass and charge balanced.
EC numbers: 1.1.3.15 ((S)-2-hydroxy-acid oxidase)

The same reaction in each source database:
- Rhea 67940: 2-hydroxyoctanoate + O2 = 2-oxooctanoate + H2O2
- SABIO-RK 15150: O2 + 2-Hydroxyoctanoate = H2O2 + 2-Oxooctanoate
